Automatic matches of the figure's words to Homo sapiens gene names (unchecked): ATR, ATM, MDM2, BAX, ATF4
Automatic matches of the figure's words to Mus musculus gene names (unchecked): Atr, Atm, Mdm2, Bax, Eif2a, Atf4

Caption: The accumulation of ROS causes cancer cell apoptosis. Accumulated-ROS induce DNA damage, thus causing the activation of ATM and ATR, and activating P53. Abundant ROS reactivate mutant P53 protein, and P53 subsequently promotes the expression of pro-apoptotic proteins, BAX, MDM2 and Puma, thus subsequently leading to cancer cell apoptosis. ROS oxidize cardiolipin, thereby resulting in Cyt c detachment from the membrane. Oxidized cardiolipin translocates to the outer membrane and recruits the pro-apoptotic protein BAX to the mitochondrial membrane, thus enhancing MOMP and generating Cyt c-traversable pores. ROS also activate ASK/JNK and ASK/P38 axis and promote the release of Cyt c in a manner dependent on BAX. Cyt c interacts with Apaf-1, thus resulting in apoptosome formation, leading to caspase-9 and caspase-3/7 activation, and causing cancer cell apoptosis. The accumulation ROS also causes cancer cell apoptosis via the ER stress pathway through the PERK/eIF2α/ATF-4/CHOP axis and IRE1α/JNK/CHOP axis. MDM 2, murine double minute 2; Puma, p53 upregulated modulator of apoptosis; Apaf1, apoptotic protease activating factor 1; PERK, protein kinase-like ER kinase; IRE1α, inositol-requiring enzyme-1α; ATF4, activating transcription factor-4.
Paper: Dual Role of Reactive Oxygen Species and their Application in Cancer Therapy. Run Huang, et al. J Cancer. 2021;12(18):5543-5561. PMC8364652, F5
Pathway figure: Dual Role of Reactive Oxygen Species and their Application in Cancer Therapy
